MNXR199537: fructosyl amine oxidase (glucosone-forming)

Reaction: N-(1-deoxy-D-fructos-1-yl)-L-valine + O2 + H2O = L-valine + D-glucosone + H2O2
Mass and charge balanced.
EC numbers: 1.5.3.25 (fructosyl amine oxidase (glucosone-forming))

The same reaction in each source database:
- MetaCyc RXN-22787: N-(1-deoxy-D-fructos-1-yl)-L-valine + dioxygen + H2O => D-glucosone + L-valine + hydrogen peroxide
